1-Naphthylisothiocyanate (part 3 of 5)
Mus musculus, Comparative Toxicogenomics Database, MeSH D015058

- ITGB2 protein results in increased susceptibility to 1-Naphthylisothiocyanate (PMID 16614373, 21070799)
- leukadherin-1 inhibits the reaction [1-Naphthylisothiocyanate results in increased expression of ITGB6 mRNA] (PMID 26921287)
- RAG1 gene mutant form inhibits the reaction [1-Naphthylisothiocyanate results in increased expression of ITGB6 mRNA] (PMID 28049044)
- TGFB1 protein promotes the reaction [1-Naphthylisothiocyanate results in increased expression of ITGB6 mRNA] (PMID 21037076)
- 1-Naphthylisothiocyanate results in increased expression of and results in increased phosphorylation of JUN protein (PMID 36460194)
- 3-(5-(4-(cyclopentyloxy)-2-hydroxybenzoyl)-2-((3-hydroxy-1,2-benzisoxazol-6-yl)methoxy)phenyl)propionic acid inhibits the reaction [1-Naphthylisothiocyanate results in increased expression of and results in increased phosphorylation of JUN protein] (PMID 36460194)
- [C188-9 compound co-treated with 3-(5-(4-(cyclopentyloxy)-2-hydroxybenzoyl)-2-((3-hydroxy-1,2-benzisoxazol-6-yl)methoxy)phenyl)propionic acid] inhibits the reaction [1-Naphthylisothiocyanate results in increased expression of and results in increased phosphorylation of JUN protein] (PMID 36460194)
- C188-9 compound inhibits the reaction [1-Naphthylisothiocyanate results in increased expression of and results in increased phosphorylation of JUN protein] (PMID 36460194)
- PPARA protein affects the reaction [1-Naphthylisothiocyanate results in increased expression of JUN mRNA] (PMID 30352267)
- liquiritin promotes the reaction [1-Naphthylisothiocyanate results in decreased expression of KEAP1 protein] (PMID 36008890)
- O(2)-vinyl-1-(pyrrolidin-1-yl)diazen-1-ium-1,2-diolate inhibits the reaction [1-Naphthylisothiocyanate results in increased expression of KRT18 mRNA] (PMID 15913567)
- leukadherin-1 inhibits the reaction [1-Naphthylisothiocyanate results in increased expression of KRT19 protein] (PMID 26921287)
- Tranexamic Acid inhibits the reaction [1-Naphthylisothiocyanate results in increased expression of KRT19 protein] (PMID 24633426)
- O(2)-vinyl-1-(pyrrolidin-1-yl)diazen-1-ium-1,2-diolate inhibits the reaction [1-Naphthylisothiocyanate results in increased expression of KRT8 mRNA] (PMID 15913567)
- pirinixic acid inhibits the reaction [1-Naphthylisothiocyanate results in increased expression of LCN2 mRNA] (PMID 27853831)
- PPARA protein affects the reaction [pirinixic acid inhibits the reaction [1-Naphthylisothiocyanate results in increased expression of LCN2 mRNA]] (PMID 27853831)
- Chenodeoxycholic Acid inhibits the reaction [1-Naphthylisothiocyanate results in increased phosphorylation of MAPK1 protein] (PMID 32976922)
- picroside II inhibits the reaction [1-Naphthylisothiocyanate results in increased phosphorylation of MAPK1 protein] (PMID 32976922)
- SEW2871 inhibits the reaction [1-Naphthylisothiocyanate results in increased phosphorylation of MAPK1 protein] (PMID 33400020)
- U 0126 inhibits the reaction [1-Naphthylisothiocyanate results in increased phosphorylation of MAPK1 protein] (PMID 32976922)
- U 0126 promotes the reaction [picroside II inhibits the reaction [1-Naphthylisothiocyanate results in increased phosphorylation of MAPK1 protein]] (PMID 32976922)
- Chenodeoxycholic Acid inhibits the reaction [1-Naphthylisothiocyanate results in increased phosphorylation of MAPK3 protein] (PMID 32976922)
- picroside II inhibits the reaction [1-Naphthylisothiocyanate results in increased phosphorylation of MAPK3 protein] (PMID 32976922)
- SEW2871 inhibits the reaction [1-Naphthylisothiocyanate results in increased phosphorylation of MAPK3 protein] (PMID 33400020)
- U 0126 inhibits the reaction [1-Naphthylisothiocyanate results in increased phosphorylation of MAPK3 protein] (PMID 32976922)
- U 0126 promotes the reaction [picroside II inhibits the reaction [1-Naphthylisothiocyanate results in increased phosphorylation of MAPK3 protein]] (PMID 32976922)
- [3-(5-(4-(cyclopentyloxy)-2-hydroxybenzoyl)-2-((3-hydroxy-1,2-benzisoxazol-6-yl)methoxy)phenyl)propionic acid co-treated with C188-9 compound] inhibits the reaction [1-Naphthylisothiocyanate results in increased phosphorylation of MAPK8 protein] (PMID 36460194)
- 3-(5-(4-(cyclopentyloxy)-2-hydroxybenzoyl)-2-((3-hydroxy-1,2-benzisoxazol-6-yl)methoxy)phenyl)propionic acid inhibits the reaction [1-Naphthylisothiocyanate results in increased phosphorylation of MAPK8 protein] (PMID 36460194)
- C188-9 compound inhibits the reaction [1-Naphthylisothiocyanate results in increased phosphorylation of MAPK8 protein] (PMID 36460194)
- O(2)-vinyl-1-(pyrrolidin-1-yl)diazen-1-ium-1,2-diolate inhibits the reaction [1-Naphthylisothiocyanate results in increased expression of MMP14 mRNA] (PMID 15913567)
- 3-(5-(4-(cyclopentyloxy)-2-hydroxybenzoyl)-2-((3-hydroxy-1,2-benzisoxazol-6-yl)methoxy)phenyl)propionic acid inhibits the reaction [1-Naphthylisothiocyanate results in increased expression of MPO protein] (PMID 36460194)
- C188-9 compound inhibits the reaction [1-Naphthylisothiocyanate results in increased expression of MPO protein] (PMID 36460194)
- Clopidogrel inhibits the reaction [1-Naphthylisothiocyanate results in increased activity of MPO protein] (PMID 20133375)
- SEW2871 inhibits the reaction [1-Naphthylisothiocyanate results in increased activity of MPO protein] (PMID 33400020)
- Uric Acid inhibits the reaction [1-Naphthylisothiocyanate results in increased activity of MPO protein] (PMID 33749747)
- pirinixic acid inhibits the reaction [1-Naphthylisothiocyanate results in increased expression of MT1 mRNA] (PMID 27853831)
- PPARA protein affects the reaction [pirinixic acid inhibits the reaction [1-Naphthylisothiocyanate results in increased expression of MT1 mRNA]] (PMID 27853831)
- pirinixic acid inhibits the reaction [1-Naphthylisothiocyanate results in increased expression of MT2 mRNA] (PMID 27853831)
- PPARA protein affects the reaction [pirinixic acid inhibits the reaction [1-Naphthylisothiocyanate results in increased expression of MT2 mRNA]] (PMID 27853831)
- 18alpha-glycyrrhetinic acid inhibits the reaction [1-Naphthylisothiocyanate results in increased expression of MTTP mRNA] (PMID 28549656)
- Glycyrrhizic Acid inhibits the reaction [1-Naphthylisothiocyanate results in increased expression of MTTP mRNA] (PMID 28549656)
- liquiritin promotes the reaction [1-Naphthylisothiocyanate results in increased expression of NFE2L2 protein] (PMID 36008890)
- NFE2L2 inhibits the reaction [1-Naphthylisothiocyanate results in decreased expression of SLC10A1 mRNA] (PMID 19181614)
- NFE2L2 inhibits the reaction [1-Naphthylisothiocyanate results in decreased expression of SLCO1B2 mRNA] (PMID 19181614)
- NFE2L2 promotes the reaction [1-Naphthylisothiocyanate results in increased abundance of Bile Acids and Salts] (PMID 19181614)
- NFE2L2 promotes the reaction [1-Naphthylisothiocyanate results in increased expression of NR0B2 mRNA] (PMID 19181614)
- [tectorigenin co-treated with 1-Naphthylisothiocyanate] results in increased expression of NFE2L2 protein (PMID 37348807)
- tectorigenin inhibits the reaction [1-Naphthylisothiocyanate results in decreased expression of NFE2L2 mRNA] (PMID 37348807)
- [1-Naphthylisothiocyanate co-treated with Allopurinol] results in increased expression of NOS2 mRNA (PMID 33749747)
- [Hypoxanthine co-treated with potassium oxonate] inhibits the reaction [1-Naphthylisothiocyanate results in increased expression of NOS2 mRNA] (PMID 33749747)
- leukadherin-1 inhibits the reaction [1-Naphthylisothiocyanate results in increased expression of NOS2 mRNA] (PMID 26921287)
- Uric Acid inhibits the reaction [1-Naphthylisothiocyanate results in increased expression of NOS2 mRNA] (PMID 33749747)
- 18alpha-glycyrrhetinic acid inhibits the reaction [1-Naphthylisothiocyanate results in increased expression of NPC1L1 mRNA] (PMID 28549656)
- Glycyrrhizic Acid inhibits the reaction [1-Naphthylisothiocyanate results in increased expression of NPC1L1 mRNA] (PMID 28549656)
- [1-Naphthylisothiocyanate co-treated with Allopurinol] results in increased expression of NQO1 mRNA (PMID 33749747)
- [1-Naphthylisothiocyanate co-treated with Uric Acid] results in increased expression of NQO1 mRNA (PMID 33749747)
- [liquiritin co-treated with 1-Naphthylisothiocyanate] results in increased expression of NQO1 mRNA (PMID 36008890)
- [tectorigenin co-treated with 1-Naphthylisothiocyanate] results in increased expression of NQO1 protein (PMID 37348807)
- [1-Naphthylisothiocyanate co-treated with Allopurinol] results in increased expression of NR0B2 mRNA (PMID 33749747)
- [1-Naphthylisothiocyanate co-treated with Uric Acid] results in increased expression of NR0B2 mRNA (PMID 33749747)
- alisol B 23-acetate promotes the reaction [1-Naphthylisothiocyanate results in increased expression of NR0B2 mRNA] (PMID 25655198)
- [NR1H4 protein results in increased susceptibility to 1-Naphthylisothiocyanate] which results in increased expression of NR0B2 mRNA (PMID 29968724)
- obeticholic acid inhibits the reaction [1-Naphthylisothiocyanate results in decreased expression of NR0B2 protein] (PMID 36787806)
- [PPARA protein affects the susceptibility to 1-Naphthylisothiocyanate] which affects the expression of NR0B2 mRNA (PMID 30352267)
- pregna-4,17-diene-3,16-dione inhibits the reaction [alisol B 23-acetate promotes the reaction [1-Naphthylisothiocyanate results in increased expression of NR0B2 mRNA]] (PMID 25655198)
- SEW2871 inhibits the reaction [1-Naphthylisothiocyanate results in decreased expression of NR0B2 protein] (PMID 32579994)
- ursodoxicoltaurine inhibits the reaction [1-Naphthylisothiocyanate results in decreased expression of NR0B2 protein] (PMID 36787806)
- 4-methyl-7,8-dihydroxycoumarin inhibits the reaction [1-Naphthylisothiocyanate results in decreased expression of NR1H4 protein] (PMID 36581201)
- acadesine inhibits the reaction [picroside II inhibits the reaction [1-Naphthylisothiocyanate results in decreased expression of NR1H4 mRNA]] (PMID 32976922)
- acadesine inhibits the reaction [picroside II inhibits the reaction [1-Naphthylisothiocyanate results in decreased expression of NR1H4 protein]] (PMID 32976922)
- Chenodeoxycholic Acid inhibits the reaction [1-Naphthylisothiocyanate results in decreased expression of NR1H4 mRNA] (PMID 32976922)
- Chenodeoxycholic Acid inhibits the reaction [1-Naphthylisothiocyanate results in decreased expression of NR1H4 protein] (PMID 32976922)
- [gamma-sitosterol co-treated with 1-Naphthylisothiocyanate] results in increased expression of NR1H4 mRNA (PMID 39947414)
- liquiritin inhibits the reaction [1-Naphthylisothiocyanate results in decreased expression of NR1H4 mRNA] (PMID 36008890)
- liquiritin inhibits the reaction [1-Naphthylisothiocyanate results in decreased expression of NR1H4 protein] (PMID 36008890)
- NR1H4 gene mutant form results in increased susceptibility to 1-Naphthylisothiocyanate (PMID 19407337)
- NR1H4 inhibits the reaction [1-Naphthylisothiocyanate results in increased expression of RELA protein] (PMID 29660435)
- NR1H4 inhibits the reaction [1-Naphthylisothiocyanate results in increased expression of TNF mRNA] (PMID 29660435)
- NR1H4 promotes the reaction [1-Naphthylisothiocyanate results in decreased expression of SLC10A1 mRNA] (PMID 29660435)
- NR1H4 promotes the reaction [yangonin inhibits the reaction [1-Naphthylisothiocyanate results in increased expression of RELA protein]] (PMID 29660435)
- NR1H4 promotes the reaction [yangonin inhibits the reaction [1-Naphthylisothiocyanate results in increased expression of TNF mRNA]] (PMID 29660435)
- NR1H4 promotes the reaction [yangonin promotes the reaction [1-Naphthylisothiocyanate results in decreased expression of SLC10A1 mRNA]] (PMID 29660435)
- NR1H4 protein affects the reaction [1-Naphthylisothiocyanate results in decreased expression of SLC10A1 mRNA] (PMID 39947414)
- NR1H4 protein affects the reaction [gamma-sitosterol promotes the reaction [1-Naphthylisothiocyanate results in decreased expression of SLC10A1 mRNA]] (PMID 39947414)
- NR1H4 protein modified form results in decreased susceptibility to 1-Naphthylisothiocyanate (PMID 29968724)
- NR1H4 protein results in increased susceptibility to 1-Naphthylisothiocyanate (PMID 29968724)
- [NR1H4 protein results in increased susceptibility to 1-Naphthylisothiocyanate] which results in decreased expression of SLC10A1 mRNA (PMID 29968724)
- [NR1H4 protein results in increased susceptibility to 1-Naphthylisothiocyanate] which results in decreased expression of SLCO1A2 mRNA (PMID 29968724)
- [obeticholic acid co-treated with 1-Naphthylisothiocyanate] results in increased expression of NR1H4 protein (PMID 36787806)
- obeticholic acid inhibits the reaction [1-Naphthylisothiocyanate results in decreased expression of NR1H4 mRNA] (PMID 29660435)
- picroside II inhibits the reaction [1-Naphthylisothiocyanate results in decreased expression of NR1H4 mRNA] (PMID 32976922)
- picroside II inhibits the reaction [1-Naphthylisothiocyanate results in decreased expression of NR1H4 protein] (PMID 32976922)
- pirfenidone inhibits the reaction [1-Naphthylisothiocyanate results in decreased expression of NR1H4 protein] (PMID 39019095)
- [PPARA protein affects the susceptibility to 1-Naphthylisothiocyanate] which affects the expression of NR1H4 mRNA (PMID 30352267)
- [PPARA protein affects the susceptibility to 1-Naphthylisothiocyanate] which affects the expression of NR1H4 protein (PMID 30352267)
- pregna-4,17-diene-3,16-dione inhibits the reaction [[gamma-sitosterol co-treated with 1-Naphthylisothiocyanate] results in increased expression of NR1H4 mRNA] (PMID 39947414)
- SEW2871 inhibits the reaction [1-Naphthylisothiocyanate results in decreased expression of NR1H4 protein] (PMID 32579994)
- tectorigenin inhibits the reaction [1-Naphthylisothiocyanate results in decreased expression of NR1H4 protein] (PMID 37348807)
- [ursodoxicoltaurine co-treated with 1-Naphthylisothiocyanate] results in increased expression of NR1H4 protein (PMID 36787806)
- yangonin inhibits the reaction [1-Naphthylisothiocyanate results in decreased expression of NR1H4 mRNA] (PMID 29660435)
- yangonin promotes the reaction [1-Naphthylisothiocyanate results in increased expression of NR1H4 protein] (PMID 29660435)
- allocholic acid inhibits the reaction [1-Naphthylisothiocyanate results in increased expression of NR1I2 mRNA] (PMID 37968239)
- tectorigenin inhibits the reaction [1-Naphthylisothiocyanate results in decreased expression of NR1I3 mRNA] (PMID 37348807)
- acadesine promotes the reaction [1-Naphthylisothiocyanate results in decreased expression of OCLN protein] (PMID 33400020)
- dorsomorphin inhibits the reaction [1-Naphthylisothiocyanate results in decreased expression of OCLN protein] (PMID 33400020)
- SEW2871 inhibits the reaction [1-Naphthylisothiocyanate results in decreased expression of OCLN mRNA] (PMID 33400020)
- SEW2871 inhibits the reaction [1-Naphthylisothiocyanate results in decreased expression of OCLN protein] (PMID 32579994, 33400020)
- [1-Naphthylisothiocyanate co-treated with Uric Acid] results in decreased expression of PPARA protein (PMID 33749747)
- Allopurinol inhibits the reaction [1-Naphthylisothiocyanate results in decreased expression of PPARA protein] (PMID 33749747)
- PPARA protein affects the reaction [1-Naphthylisothiocyanate results in increased expression of SLC51B mRNA] (PMID 30352267)
- PPARA protein affects the reaction [pirinixic acid inhibits the reaction [1-Naphthylisothiocyanate results in increased expression of SAA1 mRNA]] (PMID 27853831)
- PPARA protein affects the reaction [pirinixic acid inhibits the reaction [1-Naphthylisothiocyanate results in increased expression of SAA2 mRNA]] (PMID 27853831)
- PPARA protein affects the reaction [pirinixic acid inhibits the reaction [1-Naphthylisothiocyanate results in increased phosphorylation of STAT3 protein]] (PMID 27853831)
- PPARA protein affects the susceptibility to 1-Naphthylisothiocyanate (PMID 30352267)
- [PPARA protein affects the susceptibility to 1-Naphthylisothiocyanate] which affects the expression of SOCS3 mRNA (PMID 30352267)
- RAG1 gene mutant form inhibits the reaction [1-Naphthylisothiocyanate results in increased expression of TGFB2 mRNA] (PMID 28049044)
- RAG1 gene mutant form results in decreased susceptibility to 1-Naphthylisothiocyanate (PMID 28049044)
- [Hypoxanthine co-treated with potassium oxonate] inhibits the reaction [1-Naphthylisothiocyanate results in increased phosphorylation of RELA protein] (PMID 33749747)
- obeticholic acid inhibits the reaction [1-Naphthylisothiocyanate results in increased expression of RELA protein] (PMID 29660435)
- pirfenidone inhibits the reaction [1-Naphthylisothiocyanate results in increased expression of RELA protein] (PMID 39019095)
- pregna-4,17-diene-3,16-dione inhibits the reaction [yangonin inhibits the reaction [1-Naphthylisothiocyanate results in increased expression of RELA mRNA]] (PMID 29660435)
- pregna-4,17-diene-3,16-dione promotes the reaction [1-Naphthylisothiocyanate results in increased expression of RELA mRNA] (PMID 29660435)
- Uric Acid inhibits the reaction [1-Naphthylisothiocyanate results in increased phosphorylation of RELA protein] (PMID 33749747)
- yangonin inhibits the reaction [1-Naphthylisothiocyanate results in increased expression of RELA mRNA] (PMID 29660435)
- yangonin inhibits the reaction [1-Naphthylisothiocyanate results in increased expression of RELA protein] (PMID 29660435)
- O(2)-vinyl-1-(pyrrolidin-1-yl)diazen-1-ium-1,2-diolate inhibits the reaction [1-Naphthylisothiocyanate results in increased expression of RIPK1 mRNA] (PMID 15913567)
- [dorsomorphin co-treated with SEW2871] inhibits the reaction [1-Naphthylisothiocyanate results in decreased expression of S1PR1 protein] (PMID 33400020)
- SEW2871 inhibits the reaction [1-Naphthylisothiocyanate results in decreased expression of S1PR1 mRNA] (PMID 33400020)
- SEW2871 inhibits the reaction [1-Naphthylisothiocyanate results in decreased expression of S1PR1 protein] (PMID 32579994, 33400020)
- pirinixic acid inhibits the reaction [1-Naphthylisothiocyanate results in increased expression of SAA1 mRNA] (PMID 27853831)
- pirinixic acid inhibits the reaction [1-Naphthylisothiocyanate results in increased expression of SAA2 mRNA] (PMID 27853831)
- SERPINE1 gene mutant form results in increased susceptibility to 1-Naphthylisothiocyanate (PMID 24633426)
- liquiritin inhibits the reaction [1-Naphthylisothiocyanate results in decreased expression of SIRT1 mRNA] (PMID 36008890)
- liquiritin inhibits the reaction [1-Naphthylisothiocyanate results in decreased expression of SIRT1 protein] (PMID 36008890)
- [1-Naphthylisothiocyanate co-treated with gamma-sitosterol] results in decreased expression of SLC10A1 mRNA (PMID 39947414)
- [1-Naphthylisothiocyanate co-treated with obeticholic acid] results in decreased expression of SLC10A1 protein (PMID 36787806)
- [1-Naphthylisothiocyanate co-treated with ursodoxicoltaurine] results in decreased expression of SLC10A1 protein (PMID 36787806)
- 1-Naphthylisothiocyanate inhibits the reaction [gamma-sitosterol results in increased expression of SLC10A1 protein] (PMID 39947414)
- alisol B 23-acetate promotes the reaction [1-Naphthylisothiocyanate results in decreased expression of SLC10A1 mRNA] (PMID 25655198)
- Allopurinol inhibits the reaction [1-Naphthylisothiocyanate results in decreased expression of SLC10A1 mRNA] (PMID 33749747)
- Chenodeoxycholic Acid inhibits the reaction [1-Naphthylisothiocyanate results in decreased expression of SLC10A1 mRNA] (PMID 32976922)
- Emodin inhibits the reaction [1-Naphthylisothiocyanate results in decreased expression of SLC10A1 mRNA] (PMID 30517764)
- gamma-sitosterol promotes the reaction [1-Naphthylisothiocyanate results in decreased expression of SLC10A1 mRNA] (PMID 39947414)
- liquiritin inhibits the reaction [1-Naphthylisothiocyanate results in decreased expression of SLC10A1 mRNA] (PMID 36008890)
- obeticholic acid promotes the reaction [1-Naphthylisothiocyanate results in decreased expression of SLC10A1 mRNA] (PMID 29660435)
- obeticholic acid promotes the reaction [1-Naphthylisothiocyanate results in decreased expression of SLC10A1 protein] (PMID 29660435)
- picroside II inhibits the reaction [1-Naphthylisothiocyanate results in decreased expression of SLC10A1 mRNA] (PMID 32976922)
- pregna-4,17-diene-3,16-dione inhibits the reaction [[1-Naphthylisothiocyanate co-treated with gamma-sitosterol] results in decreased expression of SLC10A1 mRNA] (PMID 39947414)
- pregna-4,17-diene-3,16-dione inhibits the reaction [1-Naphthylisothiocyanate results in decreased expression of SLC10A1 mRNA] (PMID 29660435)
- pregna-4,17-diene-3,16-dione inhibits the reaction [alisol B 23-acetate promotes the reaction [1-Naphthylisothiocyanate results in decreased expression of SLC10A1 mRNA]] (PMID 25655198)
- pregna-4,17-diene-3,16-dione inhibits the reaction [yangonin promotes the reaction [1-Naphthylisothiocyanate results in decreased expression of SLC10A1 mRNA]] (PMID 29660435)
- SEW2871 inhibits the reaction [1-Naphthylisothiocyanate results in decreased expression of SLC10A1 mRNA] (PMID 32579994)
- SEW2871 inhibits the reaction [1-Naphthylisothiocyanate results in decreased expression of SLC10A1 protein] (PMID 32579994)
- Uric Acid inhibits the reaction [1-Naphthylisothiocyanate results in decreased expression of SLC10A1 mRNA] (PMID 33749747)
- yangonin promotes the reaction [1-Naphthylisothiocyanate results in decreased expression of SLC10A1 mRNA] (PMID 29660435)
- yangonin promotes the reaction [1-Naphthylisothiocyanate results in decreased expression of SLC10A1 protein] (PMID 29660435)
- allocholic acid inhibits the reaction [1-Naphthylisothiocyanate results in increased expression of SLC10A2 mRNA] (PMID 37968239)
- O(2)-vinyl-1-(pyrrolidin-1-yl)diazen-1-ium-1,2-diolate inhibits the reaction [1-Naphthylisothiocyanate results in increased expression of SLC22A2 mRNA] (PMID 15913567)
- alisol B 23-acetate promotes the reaction [1-Naphthylisothiocyanate results in increased expression of SLC27A5 mRNA] (PMID 25655198)
- [1-Naphthylisothiocyanate co-treated with ursodoxicoltaurine] results in increased expression of SLC4A2 protein (PMID 36787806)
- allocholic acid inhibits the reaction [1-Naphthylisothiocyanate results in increased expression of SLC51A mRNA] (PMID 37968239)
- 18alpha-glycyrrhetinic acid inhibits the reaction [1-Naphthylisothiocyanate results in increased expression of SLC51B mRNA] (PMID 28549656)
- [1-Naphthylisothiocyanate co-treated with Allopurinol] results in increased expression of SLC51B mRNA (PMID 33749747)
- [1-Naphthylisothiocyanate co-treated with Uric Acid] results in increased expression of SLC51B mRNA (PMID 33749747)
- allocholic acid inhibits the reaction [1-Naphthylisothiocyanate results in increased expression of SLC51B mRNA] (PMID 37968239)
- Glycyrrhizic Acid inhibits the reaction [1-Naphthylisothiocyanate results in increased expression of SLC51B mRNA] (PMID 28549656)
- [ursodoxicoltaurine co-treated with 1-Naphthylisothiocyanate] results in increased expression of SLC51B protein (PMID 36787806)
- 18alpha-glycyrrhetinic acid inhibits the reaction [1-Naphthylisothiocyanate results in increased expression of SLCO1A4 mRNA] (PMID 28549656)
- Glycyrrhizic Acid inhibits the reaction [1-Naphthylisothiocyanate results in increased expression of SLCO1A4 mRNA] (PMID 28549656)
- [1-Naphthylisothiocyanate co-treated with Allopurinol] results in decreased expression of SLCO1B2 mRNA (PMID 33749747)
- [1-Naphthylisothiocyanate co-treated with Uric Acid] results in decreased expression of SLCO1B2 mRNA (PMID 33749747)
- Emodin inhibits the reaction [1-Naphthylisothiocyanate results in decreased expression of SLCO1B2 mRNA] (PMID 30517764)
- TGFB1 protein promotes the reaction [1-Naphthylisothiocyanate results in increased phosphorylation of SMAD2 protein] (PMID 21037076)
- 3-(5-(4-(cyclopentyloxy)-2-hydroxybenzoyl)-2-((3-hydroxy-1,2-benzisoxazol-6-yl)methoxy)phenyl)propionic acid inhibits the reaction [1-Naphthylisothiocyanate results in increased expression of SOCS3 mRNA] (PMID 36460194)
- C188-9 compound inhibits the reaction [1-Naphthylisothiocyanate results in increased expression of SOCS3 mRNA] (PMID 36460194)
- 3-(5-(4-(cyclopentyloxy)-2-hydroxybenzoyl)-2-((3-hydroxy-1,2-benzisoxazol-6-yl)methoxy)phenyl)propionic acid inhibits the reaction [1-Naphthylisothiocyanate results in increased phosphorylation of STAT3 protein] (PMID 36460194)
